Organism: Homo sapiens
Source: OmniPath curated lncRNA targets

Targets, direction not stated (16):
- APH1A (aph-1A gamma-secretase subunit): LncRNADisease; PMID 21444682
- BAX (BCL2 associated X, apoptosis regulator): ncRDeathDB; PMID 20937273
- BCL2 (BCL2 apoptosis regulator): ncRDeathDB; PMID 20937273, 25036876
- BCL2L1 (BCL2 like 1): ncRDeathDB; PMID 20937273
- CASP3 (caspase 3): ncRDeathDB; PMID 20937273
- CASP8 (caspase 8): ncRDeathDB; PMID 20937273
- CDH1 (cadherin 1): ncRDeathDB; PMID 25600645
- CTNNB1 (catenin beta 1): ncRDeathDB; PMID 25600645
- EZH2 (enhancer of zeste 2 polycomb repressive complex 2 subunit): ncRDeathDB; PMID 25600645
- FOS (Fos proto-oncogene, AP-1 transcription factor subunit): ncRDeathDB; PMID 25600645
- IGFBP7 (insulin like growth factor binding protein 7): LncRNADisease; PMID 21444682
- PCDH10 (protocadherin 10): ncRDeathDB; PMID 25085246
- PTBP2 (polypyrimidine tract binding protein 2): ncRDeathDB; PMID 25592968
- RNPS1 (RNA binding protein with serine rich domain 1): LncRNADisease; PMID 22355166
- SFPQ (splicing factor proline and glutamine rich): LncRNADisease, ncRDeathDB; PMID 21444682, 25592968
- SRSF1 (serine and arginine rich splicing factor 1): LncRNADisease; PMID 20864030

lncRNA: MALAT1 (metastasis associated lung adenocarcinoma transcript 1)
